Enzyme: PTPRD
Organism: Homo sapiens
Modification: dephosphorylation
Protein name: Receptor-type tyrosine-protein phosphatase delta

Substrates and sites (the sources may list a subunit or partner of the modifying enzyme):
STAT3: Tyr705 [DEPOD, SIGNOR; PMID 19478061]